Reaction: nitrite (MNXM107) + Fe(II)-[cytochrome c] (MNXM1090057) = Fe(III)-[cytochrome c] (MNXM1090881) + nitric oxide (MNXM1107902) + H2O (WATER)
Not balanced or not checked.
Compounds:
- nitrite (MNXM107; chebi:16301), NO2, charge -1, SMILES O=N[O-]
- Fe(II)-[cytochrome c] (MNXM1090057; rheaG:10350)
- Fe(III)-[cytochrome c] (MNXM1090881; rheaG:14399)
- nitric oxide (MNXM1107902; chebi:16480), NO, charge 0, SMILES [N]=O
- H2O (WATER; mnx:WATER), H2O, charge 0, SMILES [H]O[H]

The same reaction in each source database:
- Rhea: nitric oxide + Fe(III)-[cytochrome c] + H2O = Fe(II)-[cytochrome c] + nitrite + 2 H(+)

Names: nitrite reductase (NO-forming)
EC numbers: 1.7.2.1 (nitrite reductase (NO-forming))
Source identifiers: Rhea 15233
MetaNetX MNXR165716
